SynGO synapse annotation of pkc-1
GO-CAM causal activity model. Organism: Caenorhabditis elegans.
Rationale: In C. elegans, secreted proteins are endocytosed and degraded by specialized scavenger cells termed coelomocytes. Once taken up by coelomocytes, fluorescent proteins accumulate within endolysosomal organelles, which can be visualized as large internal fluorescent patches. Proneuropeptide genes NLP-21-yellow fluorescent protein (YFP) or INS-22-YFP were expressed in cholinergic motor neurons (using the unc-129 promoter) and were detected in coelomocytes (Figure 7a). In order to ensure that the fluorescent patches are indicative of neuropeptides, soluble YFP or GFP-SNB-1 was expressed in motor neurons (using the same promoter) and it failed to produce detectable coelomocyte fluorescence (Figure 7b). Figure 7 C and D: Coelomocyte fluorescence decreased by 40% in PKC-1 mutants. This defect was completely rescued by restoring the expression of PKC-1 in cholinergic neurons using the unc-17 promoter. Unc-31 mutants were used as a positive control in the experiment. These results suggest that PKC-1 acts in motor neurons promote neuropeptide secretion. In order to verify that PKC1 effects DCV release and not the production or transport of neuropeptides, distribution of NLP-21 and INS-22 fluorescence puncta was quantified in the ventral cord of PKC-1 mutants. Figure 8 B and C: NLP-21 and INS-22 puncta fluorescence were both significantly increased (~25%) in pkc1 mutants and the effect was rescued by transgenes expressing PKC-1 in cholinergic neurons. NLP-21-YFP and INS-22-YFP puncta fluorescence increased similarly in unc-31 CAPS and unc-13 Munc13 mutants. Unc-31 CAPS and unc-13 Munc13 mutants are known to play a vital role in DCV exocytosis. Concluding from Figure 7 and Figure 8, PKC1 is responsible for regulating presynaptic dense-core vesicle exocytosis. The term 'regulating' was used on the basis of the kinase activity of PKC1 protein.. Experimental description: Transgenic strains were generated by injecting pkc-1(nj3) and the expression construct with the coinjection markers KP#708 (Pttx-3::rfp), KP#1338 (Pttx-3::gfp) or pPD118.33 (Pmyo-2::gfp) using standard methods (PMID: 1935914) pkc-1 constructs that rescued pkc-1(nj3) mutants were: KP#1374, KP#1375, KP#1376, KP#1377. KP#1374 contains pkc-1B cDNA and a 3,214-bp unc-17 promoter fragment. KP#1375 contains pkc-1A cDNA and the unc-17 promoter fragment. KP#1376 contains pkc-1B cDNA and a 3,011-bp snb-1 promoter fragment. KP#1377 contains pkc-1B with an ~4-kb pkc-1 promoter fragment.
Gene products: pkc-1

Annotated activities:
1. activity of pkc-1 [knockout, wide-field fluorescence microscopy: PMID 17128266]
   part of: regulation of presynaptic dense core granule exocytosis (occurs in cholinergic synapse (part of spinal cord)) [PMID 17128266]